11-oxo-beta-amyrin + reduced [NADPH--hemoprotein reductase] + O2 = 30-hydroxy-11-oxo-beta-amyrin + oxidized [NADPH--hemoprotein reductase] + H2O + H(+)
Rhea reaction RHEA:35503

Participants:
- 11-oxo-beta-amyrin [11-oxo-β-amyrin]: CHEBI:63184; formula C30H48O2, charge 0; SMILES CC1(C)CC[C@]2(C)CC[C@]3(C)C(=CC(=O)[C@@H]4[C@@]5(C)CC[C@H](O)C(C)(C)[C@@H]5CC[C@]43C)[C@@H]2C1
- reduced [NADPH--hemoprotein reductase]: GENERIC:11964; reactive part FMNH2 (CHEBI:57618)
- O2 [dioxygen]: CHEBI:15379; formula O2, charge 0; SMILES O=O
- 30-hydroxy-11-oxo-beta-amyrin [30-hydroxy-11-oxo-β-amyrin]: CHEBI:71576; formula C30H48O3, charge 0; SMILES CC1(C)[C@@H](O)CC[C@]2(C)[C@H]3C(=O)C=C4[C@@H]5C[C@@](C)(CO)CC[C@]5(C)CC[C@@]4(C)[C@]3(C)CC[C@@H]12
- oxidized [NADPH--hemoprotein reductase]: GENERIC:11965; reactive part FMN (CHEBI:58210)
- H2O [water]: CHEBI:15377; formula H2O, charge 0; SMILES O
- H(+) [hydron]: CHEBI:15378; formula H, charge 1; SMILES [H+]
Reaction SMILES (left to right): [H][C@]12C(=O)C=C3[C@]4([H])CC(C)(C)CC[C@]4(C)CC[C@@]3(C)[C@]1(C)CC[C@@]1([H])C(C)(C)[C@@H](O)CC[C@]21C.CC1=C(C)C=C2C(=C1)NC1=C(NC(=O)NC1=O)N2C[C@H](O)[C@H](O)[C@H](O)COP(=O)([O-])[O-].O=O>>[H][C@]12C(=O)C=C3[C@]4([H])C[C@@](C)(CO)CC[C@]4(C)CC[C@@]3(C)[C@]1(C)CC[C@@]1([H])C(C)(C)[C@@H](O)CC[C@]21C.CC1=C(C)C=C2C(=C1)/N=C1/C(=O)[N-]C(=O)N=C1N2C[C@H](O)[C@H](O)[C@H](O)COP(=O)([O-])[O-].[H]O[H].[H+]
Status: approved, chemically balanced.
Cross-references: MetaCyc RXN-13492; KEGG R10313
Comment: RHEA:35503 part of RHEA:35499.

Enzymes curated in Swiss-Prot (1 proteins, 1 organisms):
- Glycyrrhiza uralensis (Chinese licorice) (Glycyrrhiza shiheziensis): CYP72A154, 11-oxo-beta-amyrin 30-oxidase (H1A988; experimental; PMID:22128119)

Literature: PMID:22128119
